Organism: Trichoderma reesei (Filamentous fungus) (Hypocrea jecorina)

Sub-pathway: D-xylulose 5-phosphate from L-arabinose (fungal route)
Step 1 of 5: NAD(P)H-dependent D-xylose reductase xyl1, gene xyl1, UniProt Q876L8, EC 1.1.1.430, 1.1.1.431
  an alditol + NAD(+) = an aldose + NADH + H(+) [RHEA:12785] PMID:17924946
  an alditol + NADP(+) = an aldose + NADPH + H(+) [RHEA:12789] PMID:17924946
  D-xylose + NADH + H(+) => xylitol + NAD(+) [RHEA:27441] PMID:17924946
  D-xylose + NADPH + H(+) => xylitol + NADP(+) [RHEA:27445] PMID:17924946
  Function: Catalyzes the initial reaction in the xylose utilization pathway by reducing D-xylose into xylitol. Xylose is a major component of hemicelluloses such as xylan. Most fungi utilize D-xylose via three enzymatic reactions, xylose reductase (XR), xylitol dehydrogenase (XDH), and xylulokinase, to form xylulose 5-phosphate, which enters pentose phosphate pathway. Also major aldose reductase in pentose and D-galactose catabolism. Reduces the pentose L-arabinose and the hexose D-galactose to their respective polyols. Responsible for extracellular beta-galactosidase formation and cellulase induction during growth on lactose.
  Evidence for the pathway: experimental (PMID:17924946)
Step 2 of 5: L-arabinitol 4-dehydrogenase, gene lad1, UniProt Q96V44, EC 1.1.1.12
  L-arabinitol + NAD(+) = L-xylulose + NADH + H(+) [RHEA:16381] PMID:11514550
  Cofactors: Zn(2+)

Pathway: L-arabinose degradation via L-arabinitol (carbohydrate degradation) in Trichoderma reesei (Filamentous fungus) (Hypocrea jecorina).
